Organism: Borrelia hermsii (strain HS1 / DAH)

Sub-pathway: glycine from L-serine
Step 1 of 1: Serine hydroxymethyltransferase, gene glyA (BH0601), UniProt B2S0U9, EC 2.1.2.1
  (6R)-5,10-methylene-5,6,7,8-tetrahydrofolate + glycine + H2O = (6S)-5,6,7,8-tetrahydrofolate + L-serine [RHEA:15481]
  Cofactors: pyridoxal 5'-phosphate
  Location: Cytoplasm
  Function: Catalyzes the reversible interconversion of serine and glycine with tetrahydrofolate (THF) serving as the one-carbon carrier. This reaction serves as the major source of one-carbon groups required for the biosynthesis of purines, thymidylate, methionine, and other important biomolecules. Also exhibits THF-independent aldolase activity toward beta-hydroxyamino acids, producing glycine and aldehydes, via a retro-aldol mechanism.
  Evidence for the pathway: by sequence model

Pathway: glycine biosynthesis (amino-acid biosynthesis) in Borrelia hermsii (strain HS1 / DAH).
